Cefprozil
KEGG drug group DG00566

Class
Antibacterial
DG01710  beta-Lactam antibiotic
DG01714  Cephalosporin skeleton group
DG01488  Cephem
DG01775  Second-generation cephalosporin

Members
D07651  Cefprozil (INN)
D00261  Cefprozil (USP)  <US>

Comment
ATC code: J01DC10
